Listeria monocytogenes 10403S: enzymatic reactions outside pathways, no EC number

Source: 10403s_RastCyc

Reactions:
- a supercoiled duplex DNA + ATP <=> a single stranded DNA + ADP + phosphate (EC 5.6.2; RXN0-4261)
   enzyme: ATP-dependent DNA helicase RecQ, encoded by LMRG_01939
   enzyme: ATP-dependent DNA helicase, RecQ family, encoded by LMRG_01089
   enzyme: Helicase PriA essential for oriC/DnaA-independent DNA replication, encoded by LMRG_00971
   enzyme: Replicative DNA helicase (EC 3.6.1.-) [SA14-24], encoded by LMRG_02483
   enzyme: ATP-dependent DNA helicase UvrD/PcrA, encoded by LMRG_02512
- a prolipoprotein + an L-1-phosphatidyl-glycerol <=> a diacylglycerol prolipoprotein + sn-glycerol-1-phosphate (EC 2.5.1.145; RXN0-20)
   enzyme: Prolipoprotein diacylglyceryl transferase (EC 2.4.99.-), encoded by LMRG_01766
- (R)-lipoate + ATP + a non-lipoylated protein-lipoyl domain <=> a lipoylated protein lipoyl-domain + AMP + diphosphate (RXN0-948)
   enzyme: Lipoate-protein ligase A, encoded by LMRG_02030, LMRG_02703, LMRG_00452
- 2 e- + NAD+ [in] + H+ [in] + 2 e- => NADH [in] (RXN0-5248)
   enzyme: NADH dehydrogenase (EC 1.6.99.3) in cluster with putative pheromone precursor, encoded by LMRG_02183
- 2 e- + a ubiquinone + 2 H+ [in] + 2 e- => an ubiquinol (RXN0-5244)
   enzyme: Cytochrome d ubiquinol oxidase subunit II (EC 1.10.3.-), encoded by LMRG_01979; located in plasma membrane (sensu Gram-positive Bacteria)
   enzyme: NADH dehydrogenase (EC 1.6.99.3) in cluster with putative pheromone precursor, encoded by LMRG_02183
   enzyme: Cytochrome d ubiquinol oxidase subunit I (EC 1.10.3.-), encoded by LMRG_01978; located in plasma membrane (sensu Gram-positive Bacteria)
